D-alanine---D-alanine ligase
EC 6.3.2.4
Class: Ligases > Forming carbon-nitrogen bonds > Acid-D-amino-acid ligases (peptide synthases)
Systematic name: D-alanine:D-alanine ligase (ADP-forming)
Also called: MurE synthetase [ambiguous]; alanine:alanine ligase (ADP-forming); alanylalanine synthetase

Reaction:
* ATP + 2 D-alanine = ADP + phosphate + D-alanyl-D-alanine

Reactions in KEGG:
* ATP + 2 D-Alanine <=> ADP + Orthophosphate + D-Alanyl-D-alanine (R01150)

Substrates:
* ATP; D-alanine

Products:
* ADP; phosphate; D-alanyl-D-alanine

Pathways:
* D-Amino acid metabolism (map00470)
* Peptidoglycan biosynthesis (map00550)
* Metabolic pathways (map01100)

Comment:
* Involved with EC 6.3.2.7 (UDP-N-acetylmuramoyl-L-alanyl-D-glutamate---L-lysine ligase) or EC 6.3.2.13 (UDP-N-acetylmuramoyl-L-alanyl-D-glutamate---2,6-diaminopimelate ligase), EC 6.3.2.8 (UDP-N-acetylmuramate---L-alanine ligase), EC 6.3.2.9 (UDP-N-acetylmuramoyl-L-alanine---D-glutamate ligase) and EC 6.3.2.10 (UDP-N-acetylmuramoyl-tripeptide---D-alanyl-D-alanine ligase) in the synthesis of a cell-wall peptide (click here for diagram).

Orthologs:
* D-alanine-D-alanine ligase (ddl, K01921): E. coli ddlB, ddlA

History:
* EC 6.3.2.4 created 1961, modified 2002

References:
* Ito E and Strominger JL. Enzymatic synthesis of the peptide in bacterial uridine nucleotides. II. Enzymatic synthesis and addition of D-alanyl-D-alanine. J Biol Chem 237:2696-2703 (1962)
* Neuhaus FC. Kinetic studies on D-Ala-D-Ala synthetase. Fed Proc 21:229 (1962)
* van Heijenoort J. Recent advances in the formation of the bacterial peptidoglycan monomer unit. Nat Prod Rep 18:503-19 (2001) PMID:11699883
